1-methyluric acid
Rattus norvegicus, Comparative Toxicogenomics Database, MeSH C030530

Effects on cell and tissue processes:
- [colistinmethanesulfonic acid affects xanthine metabolic process] which results in increased abundance of 1-methyluric acid, in Kidney (PMID 35189178)
- [Indomethacin affects xanthine metabolic process] which results in decreased abundance of 1-methyluric acid, in Urine (PMID 36868495)
- [Indomethacin affects xanthine metabolic process] which results in increased abundance of 1-methyluric acid, in Kidney (PMID 36868495)
